Congenital primary aphakia
KEGG disease H00676
Category: Congenital malformation

Congenital primary aphakia (CPA) is a rare congenital eye disorder characterized by the absence of lens. Formation of lens and lens-induced anterior structures does not take place in CPA, resulting in complete aplasia of the anterior segment of the eye. CPA is caused by mutations in FOXE3, a lens-specific transcription factor.

## Genes
FOXE3 (forkhead box E3)

## Classification
Human diseases in ICD-11 classification > 20 Developmental anomalies > Structural developmental anomalies primarily affecting one body system > Structural developmental anomalies of the eye, eyelid or lacrimal apparatus > LA12  Structural developmental anomalies of lens or zonula

## Cross-references
ICD-11: LA12.2
MeSH: C537786
OMIM: 610256

## References
Iseri SU et al. Seeing clearly: the dominant and recessive nature of FOXE3 in eye developmental anomalies. Hum Mutat 30:1378-86 (2009) doi:10.1002/humu.21079
Medina-Martinez O and Jamrich M. Foxe view of lens development and disease. Development 134:1455-63 (2007) doi:10.1242/dev.000117
Valleix S et al. Homozygous nonsense mutation in the FOXE3 gene as a cause of congenital primary aphakia in humans. Am J Hum Genet 79:358-64 (2006) doi:10.1086/505654
